MNXR187499: reaction in the MetaNetX namespace

Reaction: H(+) (MNXM1) + NADPH (MNXM738702) + Phenolphthiodiolone (MNXM744212) = NADP(+) (MNXM5) + Phenolphthiotriol (MNXM744328)
Mass and charge balanced.
Compounds:
- H(+) (MNXM1; mnx:PROTON), H, charge 1, SMILES [H+]
- NADPH (MNXM738702; chebi:57783), C21H26N7O17P3, charge -4, SMILES NC(=O)C1=CN([C@@H]2O[C@H](COP(=O)([O-])OP(=O)([O-])OC[C@H]3O[C@@H](N4C=NC5=C4N=CN=C5N)[C@H](OP(=O)([O-])[O-])[C@@H]3O)[C@@H](O)[C@H]2O)C=CC1
- Phenolphthiodiolone (MNXM744212; seedM:cpd36311), C30H51O4*2, charge 0, SMILES [*]CC(=O)[C@@H](C)CCCC[C@@H](O)C[C@H](O)CCCCCCCCCCCCC[*]C1=CC=C(O)C=C1
- NADP(+) (MNXM5; chebi:58349), C21H25N7O17P3, charge -3, SMILES NC(=O)C1=CC=C[N+]([C@@H]2O[C@H](COP(=O)([O-])OP(=O)([O-])OC[C@H]3O[C@@H](N4C=NC5=C4N=CN=C5N)[C@H](OP(=O)([O-])[O-])[C@@H]3O)[C@@H](O)[C@H]2O)=C1
- Phenolphthiotriol (MNXM744328; seedM:cpd36959), C30H53O4*2, charge 0, SMILES [*]C[C@@H](O)[C@@H](C)CCCC[C@@H](O)C[C@H](O)CCCCCCCCCCCCC[*]C1=CC=C(O)C=C1

The same reaction in each source database:
- ModelSEED rxn47540: NADP + Phenolphthiotriol = NADPH + H+ + Phenolphthiodiolone
